MNXR154593: Apolipoprotein N acyltransferase phosphatidylethanolamine periplasm

Reaction: Lipoprotein acylated C161 (MNXM1093310) + 2-Acyl-sn-glycero-3-phosphoethanolamine (n-C16:1) (MNXM3448) = apolipoprotein + Phosphatidylethanolamine (dihexadec-9enoyl, n-C16:1) (MNXM739592)
Not balanced or not checked.

The same reaction in each source database:
- BiGG ALPATE161pp (Apolipoprotein N acyltransferase phosphatidylethanolamine periplasm): 2-Acyl-sn-glycero-3-phosphoethanolamine (n-C16:1) + Lipoprotein acylated  C161 = Applipoprotein + Phosphatidylethanolamine (dihexadec-9enoyl, n-C16:1)
